Pathway: protein lipoylation via endogenous pathway
Organism: Chlorobium phaeobacteroides (strain DSM 266 / SMG 266 / 2430)

Class: Protein modification

Sub-pathway: protein N(6)-(lipoyl)lysine from octanoyl-[acyl-carrier-protein]
Step 2 of 2: Lipoyl synthase, gene lipA (Cpha266_1277), UniProt A1BFY3, EC 2.8.1.8
  [[Fe-S] cluster scaffold protein carrying a second [4Fe-4S](2+) cluster] + N(6)-octanoyl-L-lysyl-[protein] + 2 oxidized [2Fe-2S]-[ferredoxin] + 2 S-adenosyl-L-methionine + 4 H(+) = [[Fe-S] cluster scaffold protein] + N(6)-[(R)-dihydrolipoyl]-L-lysyl-[protein] + 4 Fe(3+) + 2 hydrogen sulfide + 2 5'-deoxyadenosine + 2 L-methionine + 2 reduced [2Fe-2S]-[ferredoxin] [RHEA:16585]
  Cofactors: [4Fe-4S] cluster
  Location: Cytoplasm
  Function: Catalyzes the radical-mediated insertion of two sulfur atoms into the C-6 and C-8 positions of the octanoyl moiety bound to the lipoyl domains of lipoate-dependent enzymes, thereby converting the octanoylated domains into lipoylated derivatives.
  Evidence for the pathway: by sequence model
